hsa-miR-6893-5p
Mus musculus, miRTarBase

Content: experimentally tested microRNA to target interactions; genes are those of the organism named

Weak evidence from HITS-CLIP聽, PMID 24038734 (1):
- Cd99 (CD99 antigen)
